Caption: The novoStoic procedure. novoStoic seamlessly blend existing reactions and reaction rules while designing a pathway from source metabolite to target metabolite. a The variable defines the connection (green arrows) between the known reactions network (black arrows) and the reaction rules network (red arrows and red dotted box). It indicates the surplus or deficit of metabolite i in the known metabolic network. The reaction rules network is invoked to complete a pathway when no known reaction can catalyze the conversion. b Illustration of the component balance and moiety balance defined in novoStoic constraints (2) and (3) (Supplementary Methods). The bottom half (gray dotted box) is the known network operating on metabolites, while the upper half (red dotted box) is the reaction rules network operating on moieties. The section of the entire system that is involved in the moiety balance constraint is color-coded: (red) moiety changes by reaction rules, (blue) overall moiety changes, and (green) moiety changes by known reactions. The pathway here converts 2hipa to phnl using a known reaction (i.e., 2hipa → sal, black arrow) and a reaction rule (i.e., sal → phnl, red arrow). Metabolite 2hipa first enters the reaction rule network using exchange reaction (blue arrow, ) and subsequently exported to the known reaction network (green arrow, ). It is converted by a known reaction (black arrow) into sal, which is then transferred to the reaction rule network (green arrow, ). The reaction rule (red arrow) converts sal into phnl, which is exported out of the entire system . Note that for clarity purpose, the involvement of carbon dioxide in the conversion of 2hipa to sal and sal to phnl is omitted
Paper: Pathway design using de novo steps through uncharted biochemical spaces. Akhil Kumar, et al. Nat Commun. 2018;9:184. PMC5766603, F3
Pathway figure: The novoStoic procedure
